MNXR132760: aldose reductase

Reaction: NADH + H(+) + aldehydo-D-xylose = xylitol + NAD(+)
Mass and charge balanced.
EC numbers: 1.1.1; 1.1.1.21 (aldose reductase); 1.1.1.430 (D-xylose reductase (NADH))

The same reaction in each source database:
- MetaCyc RXN-22818: xylitol + NAD+ <= D-xylose + NADH + H+
- SABIO-RK 6501: NADH + H+ + D-Xylose = NAD+ + Xylitol
